# 7-methyl-3-oxo-6-octenoyl-CoA:acetyl-CoA C-acyltransferase
KEGG reaction R08091

Equation:
7-Methyl-3-oxo-6-octenoyl-CoA + CoA <=> 5-Methylhex-4-enoyl-CoA + Acetyl-CoA

Compounds:
  CoA (C00010, C21H36N7O16P3S)
  Acetyl-CoA (C00024, C23H38N7O17P3S)
  7-Methyl-3-oxo-6-octenoyl-CoA (C16466, C30H48N7O18P3S)
  5-Methylhex-4-enoyl-CoA (C16470, C28H46N7O17P3S)

Substrate-product pairs:
  CoA / 5-Methylhex-4-enoyl-CoA (RC00004)
  Acetyl-CoA / 7-Methyl-3-oxo-6-octenoyl-CoA (RC00326)
  7-Methyl-3-oxo-6-octenoyl-CoA / 5-Methylhex-4-enoyl-CoA (RC02728)

Pathways:
  Pinene, camphor and geraniol degradation (map00907)
  Microbial metabolism in diverse environments (map01120)

Enzymes:
  acetyl-CoA C-acyltransferase (EC 2.3.1.16)

Orthologs:
  acetyl-CoA acyltransferase (fadA, fadI, K00632): E. coli fadI, fadA
